# DOT1L (DOT1 like histone lysine methyltransferase)

Organism: Homo sapiens
Source: CollecTRI2
Regulator class: DNA-binding transcription factor
Content: signed links from curated resources and from text mining of abstracts (ExTRI2); counts in brackets are statements of an increase or a decrease

Activated targets (67):
- AR (androgen receptor): ExTRI2; PMID 24435053
- AVPR2 (arginine vasopressin receptor 2): ExTRI2; PMID 32471461
- BCL2 (BCL2 apoptosis regulator): ExTRI2, SIGNOR (5 up, 0 down); PMID 27856324, 26711339, 35577689
- CCL5 (C-C motif chemokine ligand 5): ExTRI2; PMID 35292818
- CCNA2 (cyclin A2): ExTRI2; PMID 31888761
- CD274 (CD274 molecule): ExTRI2; PMID 28804523
- CDK2 (cyclin dependent kinase 2): ExTRI2; PMID 31888761
- CPAP (centrosome assembly and centriole elongation protein): ExTRI2; PMID 30329130
- CTNNB1 (catenin beta 1): ExTRI2; PMID 36318113
- CUX2 (cut like homeobox 2): ExTRI2; PMID 30329130
- CXCL10 (C-X-C motif chemokine ligand 10): ExTRI2; PMID 35292818
- E2F2 (E2F transcription factor 2): ExTRI2 (2 up, 0 down); PMID 28209620
- EGFR (epidermal growth factor receptor): ExTRI2 (3 up, 0 down); PMID 38172378, 31373855
- ESR1 (estrogen receptor 1): ExTRI2 (2 up, 0 down); PMID 30775443, 31689915
- FLT3 (fms related receptor tyrosine kinase 3): ExTRI2; PMID 27535106
- FN1 (fibronectin 1): ExTRI2; PMID 31920287
- FOXM1 (forkhead box M1): ExTRI2; PMID 30628173
- FOXO3 (forkhead box O3): ExTRI2; PMID 35986422
- GATA2 (GATA binding protein 2): ExTRI2; PMID 20798234
- HIF1A (hypoxia inducible factor 1 subunit alpha): ExTRI2; PMID 36017623
- HMGA2 (high mobility group AT-hook 2): ExTRI2; PMID 34887387
- HOXA9 (homeobox A9): ExTRI2, SIGNOR (10 up, 0 down); PMID 20854876, 31790636, 23412334, 32450905, 34263728, 34551297, 28229434, 29972300 and 1 more
- IFNB1 (interferon beta 1): ExTRI2 (4 up, 0 down); PMID 32188146, 30275539
- IL1A (interleukin 1 alpha): ExTRI2; PMID 34037658, 34254986
- IL6 (interleukin 6): ExTRI2 (3 up, 0 down); PMID 30275539
- IRF4 (interferon regulatory factor 4): ExTRI2 (2 up, 0 down); PMID 35338347, 30171029
- JAG1 (jagged canonical Notch ligand 1): ExTRI2; PMID 35039472
- JAK3 (Janus kinase 3): ExTRI2 (2 up, 0 down); PMID 38172378
- KDR (kinase insert domain receptor): ExTRI2; PMID 27626484
- LAMP5 (lysosome associated membrane protein 5): ExTRI2 (2 up, 0 down); PMID 30651276
- LHX2 (LIM homeobox 2): ExTRI2 (2 up, 0 down); PMID 32471461
- LMO4 (LIM domain only 4): ExTRI2; PMID 31434684
- MAP2K1 (mitogen-activated protein kinase kinase 1): ExTRI2; PMID 23382701
- MAPK14 (mitogen-activated protein kinase 14): ExTRI2; PMID 33628364
- MCL1 (MCL1 apoptosis regulator, BCL2 family member): SIGNOR (2 up, 0 down); PMID 27856324
- MEIS1 (Meis homeobox 1): ExTRI2, SIGNOR (9 up, 0 down); PMID 20854876, 31790636, 27535106, 32450905, 23412334, 34551297, 28229434, 34263728 and 3 more
- MIR10B (microRNA 10b): ExTRI2 (2 up, 0 down); PMID 27002147
- MTDH (metadherin): ExTRI2; PMID 36017623
- MYC (MYC proto-oncogene, bHLH transcription factor): ExTRI2 (3 up, 1 down); PMID 31888761, 35135840, 35598003, 32814769
- NAPRT (nicotinate phosphoribosyltransferase): ExTRI2; PMID 36820078
- NKX2-5 (NK2 homeobox 5): ExTRI2; PMID 29631608
- NLRP3 (NLR family pyrin domain containing 3): ExTRI2; PMID 37018971
- NOTCH1 (notch receptor 1): ExTRI2; PMID 31373855
- NRP2 (neuropilin 2): ExTRI2; PMID 28804523
- NUPR1 (nuclear protein 1, transcriptional regulator): ExTRI2 (2 up, 0 down); PMID 35350907
- ODC1 (ornithine decarboxylase 1): ExTRI2; PMID 28209620
- PBX3 (PBX homeobox 3): ExTRI2; PMID 30214626
- POLR2F (RNA polymerase II, I and III subunit F): ExTRI2; PMID 23861670
- POU3F3 (POU class 3 homeobox 3): ExTRI2; PMID 30329130
- PVALB (parvalbumin): ExTRI2; PMID 37566909
- SATB2 (SATB homeobox 2): ExTRI2 (2 up, 0 down); PMID 30329130
- SEMA3C (semaphorin 3C): ExTRI2; PMID 28804523
- SHH (sonic hedgehog signaling molecule): ExTRI2 (2 up, 0 down); PMID 38093377
- SMAD3 (SMAD family member 3): ExTRI2; PMID 31373855
- SNAI1 (snail family transcriptional repressor 1): ExTRI2; PMID 32042335, 26199140, 31373855
- SOCS1 (suppressor of cytokine signaling 1): ExTRI2; PMID 33497867
- STAT1 (signal transducer and activator of transcription 1): GOA; PMID 22002246
- STAT3 (signal transducer and activator of transcription 3): ExTRI2; PMID 31373855
- STAT5B (signal transducer and activator of transcription 5B): ExTRI2 (3 up, 0 down); PMID 36777512
- SYK (spleen associated tyrosine kinase): ExTRI2; PMID 34635982
- TJP1 (tight junction protein 1): ExTRI2; PMID 30899413
- TRIM25 (tripartite motif containing 25): ExTRI2; PMID 32188146
- TRPC6 (transient receptor potential cation channel subfamily C member 6): ExTRI2; PMID 35563527
- TWIST1 (twist family bHLH transcription factor 1): ExTRI2; PMID 31373855
- UCP1 (uncoupling protein 1): ExTRI2 (3 up, 0 down); PMID 33107819
- VANGL2 (VANGL planar cell polarity protein 2): ExTRI2; PMID 30329130
- VIM (vimentin): ExTRI2; PMID 31920287

Repressed targets (35):
- ALDH1A1 (aldehyde dehydrogenase 1 family member A1): ExTRI2; PMID 30899413
- AQP5 (aquaporin 5): ExTRI2 (1 up, 2 down); PMID 23326416
- ASNS (asparagine synthetase (glutamine-hydrolyzing)): ExTRI2 (0 up, 2 down); PMID 37382163
- ATR (ATR checkpoint kinase): ExTRI2; PMID 18418382
- CDH1 (cadherin 1): ExTRI2 (1 up, 2 down); PMID 30899413, 26199140, 28804523
- CDKN1A (cyclin dependent kinase inhibitor 1A): ExTRI2; PMID 28468631, 30302725
- CDX2 (caudal type homeobox 2): ExTRI2; PMID 28632762
- DUSP6 (dual specificity phosphatase 6): ExTRI2; PMID 29765028
- EDN1 (endothelin 1): ExTRI2 (0 up, 5 down); PMID 31843983, 23077601
- FOXA1 (forkhead box A1): ExTRI2; PMID 30775443
- FOXH1 (forkhead box H1): ExTRI2; PMID 31712708
- GATA4 (GATA binding protein 4): ExTRI2; PMID 28632762
- HDAC2 (histone deacetylase 2): ExTRI2 (0 up, 2 down); PMID 31843983
- HECTD4 (HECT domain E3 ubiquitin protein ligase 4): ExTRI2, SIGNOR (0 up, 4 down); PMID 32814769
- IFNG (interferon gamma): ExTRI2; PMID 33326781
- IRF1 (interferon regulatory factor 1): ExTRI2, GOA (2 up, 1 down); PMID 22002246
- LIN28A (lin-28 RNA binding posttranscriptional regulator A): ExTRI2 (0 up, 2 down); PMID 28632762, 22388813
- MAPK1 (mitogen-activated protein kinase 1): ExTRI2; PMID 29765028
- MEF2D (myocyte enhancer factor 2D): ExTRI2; PMID 34597364
- MFN1 (mitofusin 1): ExTRI2; PMID 37365941
- MFN2 (mitofusin 2): ExTRI2; PMID 37365941
- MTOR (mechanistic target of rapamycin kinase): ExTRI2; PMID 37365941
- MYCBP2 (MYC binding protein 2): ExTRI2, SIGNOR (0 up, 4 down); PMID 32814769
- NANOG (Nanog homeobox): ExTRI2 (1 up, 1 down); PMID 24816405, 26905202
- NOS2 (nitric oxide synthase 2): ExTRI2; PMID 33497867
- NUP62 (nucleoporin 62): ExTRI2; PMID 37365941
- POU5F1 (POU class 5 homeobox 1): ExTRI2 (1 up, 1 down); PMID 24816405, 28632762
- RB1 (RB transcriptional corepressor 1): ExTRI2; PMID 34887387
- SCNN1A (sodium channel epithelial 1 subunit alpha): ExTRI2 (1 up, 2 down); PMID 23152297, 25817867, 22440088
- SIRT1 (sirtuin 1): ExTRI2; PMID 28627522
- SOX2 (SRY-box transcription factor 2): ExTRI2 (1 up, 1 down); PMID 24816405, 28632762, 33060580
- SRSF1 (serine and arginine rich splicing factor 1): ExTRI2; PMID 38072145
- SUFU (SUFU negative regulator of hedgehog signaling): ExTRI2; PMID 38093377
- TBR1 (T-box brain transcription factor 1): ExTRI2; PMID 30329130, 20348416
- ULBP1 (UL16 binding protein 1): ExTRI2; PMID 34253709

Targets with no sign in the literature, given a positive sign by the database's default rules (36):
- BCAT1 (branched chain amino acid transaminase 1): ExTRI2; PMID 26783998
- DMD (dystrophin): ExTRI2; PMID 21289070
- BHLHE41 (basic helix-loop-helix family member e41): ExTRI2; PMID 29692408
- ZEB2 (zinc finger E-box binding homeobox 2): ExTRI2; PMID 31952940, 26199140
- B3GALT5 (beta-1,3-galactosyltransferase 5): ExTRI2; PMID 30302725
- CCND3 (cyclin D3): ExTRI2; PMID 28114995
- OTX1 (orthodenticle homeobox 1): ExTRI2; PMID 30302725
- MLLT3 (MLLT3 super elongation complex subunit): ExTRI2; PMID 23891621
- FAT1 (FAT atypical cadherin 1): ExTRI2; PMID 27050521
- PCDH17 (protocadherin 17): ExTRI2; PMID 30302725
- MALAT1 (metastasis associated lung adenocarcinoma transcript 1): ExTRI2; PMID 31952940
- CDK6 (cyclin dependent kinase 6): ExTRI2; PMID 28114995, 31939604
- STC2 (stanniocalcin 2): ExTRI2; PMID 34764210
- BRDT (bromodomain testis associated): ExTRI2; PMID 37082969
- LSS (lanosterol synthase): ExTRI2; PMID 30302725
- AURKB (aurora kinase B): ExTRI2; PMID 37467597
- CADPS2 (calcium dependent secretion activator 2): ExTRI2; PMID 30302725
- BCL11B (BCL11 transcription factor B): ExTRI2; PMID 30329130
- TIPE3 (TNF alpha induced protein 8 like 3): ExTRI2; PMID 30302725
- RIPK1 (receptor interacting serine/threonine kinase 1): ExTRI2; PMID 34796721
- SEMA4A (semaphorin 4A): ExTRI2; PMID 30302725
- ATP2A2 (ATPase sarcoplasmic/endoplasmic reticulum Ca2+ transporting 2): ExTRI2; PMID 38062135
- FAM174B (family with sequence similarity 174 member B): ExTRI2; PMID 30302725
- ROBO1 (roundabout guidance receptor 1): ExTRI2; PMID 30302725
- SREBF1 (sterol regulatory element binding transcription factor 1): ExTRI2; PMID 36417856
- SREBF2 (sterol regulatory element binding transcription factor 2): ExTRI2; PMID 36417856
- EZH2 (enhancer of zeste 2 polycomb repressive complex 2 subunit): ExTRI2; PMID 37759327
- CDK4 (cyclin dependent kinase 4): ExTRI2; PMID 31939604
- ZEB1 (zinc finger E-box binding homeobox 1): ExTRI2; PMID 32042335, 26199140
- CYP51A1 (cytochrome P450 family 51 subfamily A member 1): ExTRI2; PMID 30302725
- ATP6V1B1 (ATPase H+ transporting V1 subunit B1): ExTRI2; PMID 26404731
- SPI1 (Spi-1 proto-oncogene): ExTRI2; PMID 20798234
- SOX5 (SRY-box transcription factor 5): ExTRI2; PMID 30329130
- MYB (MYB proto-oncogene, transcription factor): ExTRI2; PMID 31882723
- BRAF (B-Raf proto-oncogene, serine/threonine kinase): ExTRI2; PMID 32698374
- SEMA5A (semaphorin 5A): ExTRI2; PMID 30302725
